INPP5D: pathway-derived functional interactions
Reactome functional interaction network. Organism: Homo sapiens.

- INPP5D inhibits (-) [inhibition] PRKCB, RAF1.
- INPP5D inhibits (-) and is acted on by [activation, inhibition, same complex, shared input] GRB2, LYN, PLCG2, SHC1.
- INPP5D inhibits (-) and is acted on by [activation, inhibition, shared input] INS, INSR, IRS1.
- INPP5D inhibits (-) and is acted on by [activation, inhibition] BLNK, BTK, CD79A, CD79B, HRAS, SOS1, SYK.
- INPP5D is acted on by [activation, same complex, shared input] FCGR2B.
- INPP5D is functionally linked, without direction, to [same complex, shared input] CBL, CSF1, CSF1R, CSF2, CSF2RA, CSF2RB, DOK1, FCER1A, FCER1G, FYN, GAB1, GAB2, GAB3, GRAP2, HCK, HGF, IL2, IL2RA, IL2RB, IL2RG, IL3, IL34, IL3RA, IL4, IL4R, IL5, IL5RA, INPPL1, IRS2, JAK1, JAK2, JAK3, KLRG1, MET, MS4A2, PECAM1, PIK3CA, PIK3CB, PIK3CD, PIK3R1, PTPN11, RASA1, SRC, STAT1, STAT3, THOC5, YES1.